An enzyme

Reaction
* L-kynurenine + H2O = anthranilate + L-alanine

Reactions in KEGG
* 3-Hydroxy-L-kynurenine + H2O <=> 3-Hydroxyanthranilate + L-Alanine (R02668)
* L-Formylkynurenine + H2O <=> Formylanthranilate + L-Alanine (R03936)
* L-Kynurenine + H2O <=> Anthranilate + L-Alanine (R00987)

Substrates
* L-kynurenine; H2O

Products
* anthranilate; L-alanine

Pathways
* Tryptophan metabolism (map00380)
* Metabolic pathways (map01100)

The enzyme described above: kynureninase
EC 3.7.1.3
Class: Hydrolases > Acting on carbon-carbon bonds > In ketonic substances
Systematic name: L-kynurenine hydrolase

Comment
* A pyridoxal-phosphate protein. Also acts on 3'-hydroxy-L-kynurenine and some other (3-arylcarbonyl)-alanines.

Orthologs
* kynureninase (KYNU, kynU, K01556): human KYNU; budding yeast BNA5

History
* EC 3.7.1.3 created 1965

References
* JAKOBY WB and BONNER DM. Kynureninase from Neurospora: purification and properties. J Biol Chem 205:699-707 (1953) PMID:13129248
* JAKOBY WB and BONNER DM. Kynureninase from Neurospora: interaction of enzyme with substrates, coenzyme, and amines. J Biol Chem 205:709-15 (1953) PMID:13129249
* KNOX WE. The relation of liver kynureninase to tryptophan metabolism in pyridoxine deficiency. Biochem J 53:379-85 (1953) PMID:13032082
* Wiss O and Weber F. Die Reindarstellung der Kynureninase. Hoppe-Seyler's Z Physiol Chem 304:232-240 (1956)
